# LexA regulon

Organism: Lactobacillus johnsonii NCC 533
Source: RegPrecise 3
Regulator type: Transcription factor
Regulation mode: repressor
Size: 5 genes in 4 operons
Method: comparative genomics reconstruction; positions are relative to the first gene's start codon

Regulated operons:
Operon uvrB-uvrA
  Site: GCGAAAATACGTTCGC at -86 (score 5)
  uvrB (LJ0863): Excinuclease ABC, subunit B
  uvrA (LJ0864): Excinuclease ABC, subunit A
Operon LJ1544
  Sites: AAAAACATTTGTTCGT at -64 (score 4.9); GCAAACACAAGTTCGG at -36 (score 4.4)
  LJ1544: hypothetical protein
Operon lexA
  Site: AAGAACGCCTGTTTGC at -71 (score 4.1)
  lexA (LJ1508): SOS-response regulator and protease LexA, LexA family (EC 3.4.21.88)
Operon xerC
  Site: ACAAACCTACGTTCGA at -28 (score 4.7)
  xerC (LJ1177): Site-specific DNA-tyrosine recombinase, XerC

Biological process: SOS response
Effector: DNA damage
Regulator family: LexA
Regulator locus tag: LJ1508
Regulog: LexA - Lactobacillaceae
